ARHGEF9 (Cdc42 guanine nucleotide exchange factor (GEF) 9)
Signalling relations curated in SPIKE. Organism: Homo sapiens.

Member of: ARHGEFs (family)
Interacts with: PLEKHA5 (Y2H) [PMID 20936779]